CellML model, repository biosimulations/biosimulations-physiome: Mathematical modelling of prolactin-receptor interaction and the corollary for prolactin receptor gene expression in skin

Publication: PMID 15757685

This CellML version of the model has been checked in COR and PCEnv and the model runs to replicate the results in the original published paper. The units have been checked and are consistent. This particular variant of the model simulates a continuous infusion of prolactin over a nine day period. Furthermore, it should be noted that the concentrations of the different forms of the receptor have been logged in order to replicate the figures in the paper. This has been carried out because complex axes are not currently possible in the simulation tool PCEnv.
When prolactin was first discovered it was identified exclusively as being a lactogenic hormone. However, since its initial discovery a wide range of biological functions have been assigned to prolactin, including water and electrolyte regulation, growth and development, metamorphosis, cell proliferation and differentiation, behaviour and immunoregulation. While the principal site of prolactin synthesis and secretion is the anterior pituitary gland, it is also produced locally by other tissues, including the skin.
Prolactin binds to a transmembrane cell surface receptor which exists as multiple isoforms, generated from a single gene by alternative splicing. These receptors are expressed throughout the body in many different tissues, consistent with prolactin's diverse range of physiological roles. Prolactin binds sequentially two two receptors, via two binding sites of differing affinities, to produce a dimer complex. This then initiates an intracellular signal transduction pathway, usually via a kinase cascade. While ligand-mediated receptor down-regulation has been observed (negative feedback), in certain tissues prolactin is also able to up-regulate expression of its own receptor (positive feedback). Signalling mechanisms within the cell can regulate receptor expression at the transcriptional level, and feedback can also occur on a larger spatial scale via different endocrine mechanisms. In combination, these mechanisms of prolactin receptor regulation may be an important determinant of the nature of the responses of a target tissue to prolactin.
In the paper described here, Soboleva et al. present a mathematical model of the prolactin-prolactin receptor signalling pathway (see figure below). Model simulations demonstrate that while prolactin receptor expression is insensitive to subcutaneous injections of prolactin, it does however respond to a prolonged infusion of prolactin. Under these latter conditions there is an initial acute period of receptor down-regulation followed by a prolonged period of up-regulation.
The complete original paper reference is cited below:
Mathematical modelling of prolactin-receptor interaction and the corollary for prolactin receptor gene expression in skin, T.K. Soboleva, I. Vetharaniam, A.J. Nixon, R. Montenegro, A.J. Pearson and J. Sneyd, 2005, Journal of Theoretical Biology , 234, 289-298. (Full text and PDF versions of the article is available to journal subscribers on the Journal of Theoretical Biology website.) PubMed ID: 15757685

Component R
  values: R = 1 nanomolar, delta_R = 1.905 first order rate constant
  d(R)/dtime = f1 - delta_R * R
  logR = log10(R)
Component U
  values: U = 1 nanomolar, delta_U = 7.5 first order rate constant
  d(U)/dtime = f2 + d01 * B1 + d12 * B2 - (delta_U * U + alpha0 * P * U + alpha1 * B1 * U)
  logU = log10(U)
Component B1
  values: B1 = 1 nanomolar, delta_b1 = 7.5 first order rate constant
  d(B1)/dtime = alpha0 * P * U + d12 * B2 - (d01 * B1 + delta_b1 * B1 + alpha1 * B1 * U)
  logB1 = log10(B1)
Component B2
  values: B2 = 1 nanomolar, delta_b2 = 50 first order rate constant
  d(B2)/dtime = alpha1 * B1 * U - (d12 * B2 + delta_b2 * B2)
  logB2 = log10(B2)
Component P
  values: PE = 20.55 nanomolar, G = 35.6 first order rate constant, ti = 1 day, T = 9 day
  P = P0 + PE * q
  q = {0 if time < ti; 1 - exp((-G) * (time - ti)) if time < T + ti and time >= ti; otherwise exp(G * T - 1) * exp(G * (time - ti))}
Component f1
  values: a = 358000 flux, a0 = 23300 flux, b = 100 nanomolar, b0 = 263 nanomolar
  f1 = a0 * (1 - B2 / (b + B2)) + x * (1 - exp((-x) / a)) * B2 / (b0 + B2)
Component x
  values: x = 0 flux, P1 = 20 nanomolar, s = 371000 nanomolar day2, delta_x = 0.207 first order rate constant
  d(x)/dtime = s * (P - P0) / (P + P1) - delta_x * x
Component f2
  values: kappa = 240000 flux, kappa0 = 6550 nanomolar
  f2 = kappa * R / (kappa0 + R)
Component model_parameters
  values: alpha0 = 4.15 per nanomolar day, alpha1 = 3.02 per nanomolar day, d01 = 13 first order rate constant, d12 = 4720 first order rate constant, P0 = 0.25 nanomolar